Etidronic acid (USAN/INN)
KEGG drug D02373

Properties
Formula: C2H8O7P2
Exact mass: 205.9745
Mol weight: 206.03

Efficacy
Antiresorptive, Osteoporosis agent

Class
Musculo-skeletal system agent
DG03232  Osteoporosis agent
DG01600  Bisphosphonate

Classification
Anatomical Therapeutic Chemical (ATC) classification > M MUSCULO-SKELETAL SYSTEM > M05 DRUGS FOR TREATMENT OF BONE DISEASES > M05B DRUGS AFFECTING BONE STRUCTURE AND MINERALIZATION > M05BA Bisphosphonates > M05BA01 Etidronic acid
Drug groups > Musculo-skeletal system agent > DG03232  Osteoporosis agent > DG01600  Bisphosphonate > DG00780  Etidronic acid

Comment
Bisphosphonate
Same as: C07736
ATC code: M05BA01
Chemical structure group: DG00780
Product (DG00780): D00314<JP>

Cross-references
CAS: 2809-21-4
PubChem: 7849432
ChEBI: 4907
PDB-CCD: 911[PDBj]
LigandBox: D02373
J-GLOBAL: J7.915D
